EC 4.1.3.B3: 4-carboxy-4-hydroxy-2-oxoadipate aldolase (BRENDA)
Reaction: 4-carboxy-4-hydroxy-2-oxoadipate = oxaloacetate + pyruvate
Class: Lyases > Carbon-carbon lyases > Oxo-acid-lyases
Synonyms: 4-carboxy-4-hydroxy-2-oxoadipate aldolase/oxaloacetate decarboxylase, 4-hydroxy-4-methyl-2-oxoglutarate/4-carboxy-4-hydroxy-2-oxoadipate aldolase, CHA aldolase, HMG/CHA aldolase, PmdF
KEGG pathways: Benzoate degradation; Microbial metabolism in diverse environments
MetaCyc pathways: gallate degradation I; gallate degradation II; methylgallate degradation; protocatechuate degradation I (meta-cleavage pathway)

Wang, W.; Mazurkewich, S.; Kimber, M.S.; Seah, S.Y. Structural and kinetic characterization of 4-hydroxy-4-methyl-2-oxoglutarate/4-carboxy-4-hydroxy-2-oxoadipate aldolase, a protocatechuate degradation enzyme evolutionarily convergent with the HpaI and DmpG pyruvate aldolases (2010), J. Biol. Chem., 285, 36608-36615.
Organisms: Pseudomonas putida
Protein: Pput_1361 (A5W059)
Substrates and products: 4-carboxy-4-hydroxy-2-oxoadipate <=> pyruvate + oxaloacetate
Metals and ions: Mg2+
KM: 0.03 mM for 4-carboxy-4-hydroxy-2-oxoadipate (wild type protein, 1.0 mM Mn2+, pH 8.0, 25°C); 0.066 mM for 4-carboxy-4-hydroxy-2-oxoadipate (wild type protein, 1.0 mM Mg2+, pH 8.0, 25°C)
kcat: 7.5 s-1 for 4-carboxy-4-hydroxy-2-oxoadipate (wild type protein, 1.0 mM Mn2+, pH 8.0, 25°C); 14.4 s-1 for 4-carboxy-4-hydroxy-2-oxoadipate (wild type protein, 1.0 mM Mg2+, pH 8.0, 25°C)
kcat/KM: 220 mM-1 s-1 for 4-carboxy-4-hydroxy-2-oxoadipate (wild type protein, 1.0 mM Mg2+, pH 8.0, 25°C); 250 mM-1 s-1 for 4-carboxy-4-hydroxy-2-oxoadipate (wild type protein, 1.0 mM Mn2+, pH 8.0, 25°C)
Specific activity: 37.7 µmol/min/mg (wild type protein, pH 8.0, 25°C)
Variants: R123A (no activity); R123K (retains some activity (substrate 4-hydroxy-4-methyl-2-oxoglutarate))
Subunits: homohexamer (6 * 26000, crystal structure, gel filtration and SDS-PAGE)
Molecular weight: 26000 Da (6 * 26000, crystal structure, gel filtration and SDS-PAGE)
Storage: -80°C, 20 mM sodium HEPES buffer, pH7.5, stable for 2 months
Crystal structure: hanging drop method, PEG 4000
Cloning: expressed in Escherichia coli BL21(lambdaDE3)
Purification: ion exchange chromatography, hydrophobic interaction chromatography, gel filtration

Ni, B.; Zhang, Y.; Chen, D.W.; Wang, B.J.; Liu, S.J. Assimilation of aromatic compounds by Comamonas testosteroni: characterization and spreadability of protocatechuate 4,5-cleavage pathway in bacteria (2013), Appl. Microbiol. Biotechnol., 97, 6031-6041.
Organisms: Comamonas testosteroni, Comamonas testosteroni CNB-1
Protein: proA_3 (Q93PS8) (gene pmdF) [Comamonas testosteroni, Comamonas testosteroni CNB-1]
Natural substrates and products: 4-carboxy-4-hydroxy-2-oxoadipate -> oxaloacetate + pyruvate [Comamonas testosteroni, Comamonas testosteroni CNB-1]; the bifunctional enzyme PmdF shows obvious aldolase activity when 4-carboxy-4-hydroxy-2-oxoadipate is used as substrate and obvious oxalacetate decarboxylase activity when oxaloacetate is used as substrate [Comamonas testosteroni, Comamonas testosteroni CNB-1]
Function: evolution (the protocatechuate 4,5-cleavage pathway is mainly distributed in alpha- and beta-proteobacteria, gene clusters of protocatechuate 4,5-cleavage pathway in strain CNB-1 and other bacterial strains, genotyping and phylogenetic analysis, overview. Two types of genetic organization/cluster are recognized for PCA 4,5-cleavage pathway: The Sphingobium-type gene cluster constitutes several transcriptional units. The Comamonas-Pseudomonas type constitutes only one transcriptional unit) [Comamonas testosteroni]; metabolism (the enzyme catalyzes the last step of the protocatechuate 4,5-cleavage pathway. Vanillate, 3-hydroxybenzoate, and 4-hydroxybenzoate are degraded via protocatechuate 4,5-cleavage pathway) [Comamonas testosteroni]
Source tissue: strain CNB-1 grows on phenol, gentisate, vanillate, 3-hydroxybenzoate, and 4-hydroxybenzoate as carbon and energy sources [Comamonas testosteroni]
Variants: gene disruption and complementation of genes pmdE, pmdF, and pmdU in Comamonas testosteroni wild-type and mutants, overview [Comamonas testosteroni]
Temperature optimum: 22 °C (assay at room temperature) [Comamonas testosteroni]
Cloning: gene pmdF, orf CtCNB1_2744, DNA and amino acid sequence determination and analysis, genetic organization, phylogenetic analysis, expression in Escherichia coli [Comamonas testosteroni]
Purification: recombinant enzyme from Escherichia coli [Comamonas testosteroni]
Names used: 4-carboxy-4-hydroxy-2-oxoadipate aldolase/oxaloacetate decarboxylase [Comamonas testosteroni]; CHA aldolase [Comamonas testosteroni]; PmdF [Comamonas testosteroni]

Mazurkewich, S.; Wang, W.; Seah, S.Y. Biochemical and structural analysis of RraA proteins to decipher their relationships with 4-hydroxy-4-methyl-2-oxoglutarate/4-carboxy-4-hydroxy-2-oxoadipate aldolases (2014), Biochemistry, 53, 542-553.
Organisms: Pseudomonas putida
Protein: Pput_1361 (A5W059)
Natural substrates and products: 4-carboxy-4-hydroxy-2-oxoadipate -> oxaloacetate + pyruvate; the enzyme is a class II, divalent metal ion-dependent, pyruvate aldolase that catalyzes the aldol cleavage of 4-hydroxy-4-methyl-2-oxoglutarate and 4-carboxy-4-hydroxy-2-oxoadipate into two molecules of pyruvate in the former and a molecule of each pyruvate and oxaloacetate in the latter, cf. EC 4.1.3.17. The enzyme also contains a secondary oxaloacetate decarboxylase activity due to the common pyruvate enolate transition state formed following C-C bond cleavage in the retroaldol and decarboxylase reactions
Metals and ions: Co2+ (required); Mg2+ (a magnesium ion is coordinated directly or indirectly via water through interactions with Asp102, Asp124, and Glu199); the enzyme is a class II divalent metal ion-dependent aldolase. Coordination of a metal ion to support the binding of a pyruvyl moiety in the class II aldolase is essential, metal binding Glu199 residue
Inhibitors (-): oxalate (competitive inhibition)
Function: evolution (structural and functional relationships of the HMG/CHA aldolase and RraA-like proteins, overview); metabolism (4-hydroxy-4-methyl-2-oxoglutarate/4-carboxy-4-hydroxy-2-oxoadipate aldolases are class II pyruvate aldolases from the meta cleavage pathways of protocatechuate and gallate. The enzyme catalyzes the final step); the Pseudomonas putida F1 HMG/CHA aldolase has a D-X20-R-D motif, active site structure, structure-function relationship, overview. The Glu199 residue in HMG/CHA aldolase positions one water molecule and in concert with the Asp102 residue positions a second water molecule that coordinate with the bound magnesium ion
Variants: E199A (site-directed mutagenesis, the mutant shows reduced 4-hydroxy-4-methyl-2-oxoglutarate aldolase and oxaloacetate decarboxylase activities compared to the wild-type enzyme)
Subunits: trimer
Names used: 4-hydroxy-4-methyl-2-oxoglutarate/4-carboxy-4-hydroxy-2-oxoadipate aldolase; CHA aldolase; HMG/CHA aldolase